Organism: Homo sapiens
Specific function: Molecular chaperone implicated in a wide variety of cellular processes, including protection of the proteome from stress, folding and transport of newly synthesized polypeptides, activation of proteolysis of misfolded proteins and the formation and dissociation of protein complexes. Plays a pivotal role in the protein quality control system, ensuring the correct folding of proteins, the re-folding of misfolded proteins and controlling the targeting of proteins for subsequent degradation. This is achieved through cycles of ATP binding, ATP hydrolysis and ADP release, mediated by co-chaperones. The co-chaperones have been shown to not only regulate different steps of the ATPase cycle, but they also have an individual specificity such that one co-chaperone may promote folding of a substrate while another may promote degradation. The affinity for polypeptides is regulated by its nucleotide bound state. In the ATP-bound form, it has a low affinity for substrate proteins. However, upon hydrolysis of the ATP to ADP, it undergoes a conformational change that increases its affinity for substrate proteins. It goes through repeated cycles of ATP hydrolysis and nucleotide exchange, which permits cycles of substrate binding and release. The co-chaperones are of three types: J-domain co-chaperones such as HSP40s (stimulate ATPase hydrolysis by HSP70), the nucleotide exchange factors (NEF) such as BAG1/2/3 (facilitate conversion of HSP70 from the ADP-bound to the ATP-bound state thereby promoting substrate release), and the TPR domain chaperones such as HOPX and STUB1 (PubMed:24012426, PubMed:26865365, PubMed:24318877). Maintains protein homeostasis during cellular stress through two opposing mechanisms: protein refolding and degradation. Its acetylation/deacetylation state determines whether it functions in protein refolding or protein degradation by controlling the competitive binding of co-chaperones HOPX and STUB1. During the early stress response, the acetylated form binds to HOPX which assists in chaperone-mediated protein refolding, thereafter, it is deacetylated and binds to ubiquitin ligase STUB1 that promotes ubiquitin-mediated protein degradation (PubMed:27708256). Regulates centrosome integrity during mitosis, and is required for the maintenance of a functional mitotic centrosome that supports the assembly of a bipolar mitotic spindle (PubMed:27137183). Enhances STUB1-mediated SMAD3 ubiquitination and degradation and facilitates STUB1-mediated inhibition of TGF-beta signaling (PubMed:24613385). Essential for STUB1-mediated ubiquitination and degradation of FOXP3 in regulatory T-cells (Treg) during inflammation (PubMed:23973223).(Microbial infection) In case of rotavirus A infection, serves as a post-attachment receptor for the virus to facilitate entry into the cell.
Domains: HSP70 (PF00012)

## Pathways
Antigen processing and presentation (map04612); Endocytosis (map04144); Estrogen signaling pathway (map04915); Legionellosis (map05134); Lipid and atherosclerosis (map05417); Longevity regulating pathway - multiple species (map04213); MAPK signaling pathway (map04010); Measles (map05162); Prion disease (map05020); Protein processing in endoplasmic reticulum (map04141); Spliceosome (map03040); Toxoplasmosis (map05145)

## Associated metabolites
TGF-beta

## Gene Ontology
Biological process: negative regulation of cell proliferation; positive regulation of gene expression; cellular response to oxidative stress; negative regulation of cell growth; negative regulation of apoptotic process; mRNA catabolic process; positive regulation of NF-kappaB transcription factor activity; cellular response to heat; ATP metabolic process; protein stabilization; negative regulation of protein ubiquitination; positive regulation of proteasomal ubiquitin-dependent protein catabolic process; positive regulation of erythrocyte differentiation; vesicle-mediated transport; neutrophil degranulation; positive regulation of interleukin-8 production; negative regulation of cell death; cellular response to unfolded protein; chaperone cofactor-dependent protein refolding; protein refolding; regulation of protein ubiquitination; regulation of cellular response to heat; positive regulation of nucleotide-binding oligomerization domain containing 2 signaling pathway; negative regulation of extrinsic apoptotic signaling pathway in absence of ligand; positive regulation of tumor necrosis factor-mediated signaling pathway; cellular heat acclimation; negative regulation of inclusion body assembly; positive regulation of microtubule nucleation; regulation of mitotic spindle assembly
Cellular component: cytosol; cytoplasm; endoplasmic reticulum; mitochondrion; extracellular vesicular exosome; plasma membrane; nucleus; perinuclear region of cytoplasm; extracellular region; nucleoplasm; centrosome; nuclear speck; focal adhesion; centriole; inclusion body; vesicle; protein-containing complex; blood microparticle; ribonucleoprotein complex; aggresome; ficolin-1-rich granule lumen
Molecular function: ATP binding; RNA binding; viral receptor activity; receptor binding; ATPase activity; enzyme binding; heat shock protein binding; unfolded protein binding; C3HC4-type RING finger domain binding; G protein-coupled receptor binding; ubiquitin protein ligase binding; protein N-terminus binding; misfolded protein binding; protein folding chaperone; histone deacetylase binding

## References
PMID 14574404, PMID 15489334, PMID 19608861, PMID 18691976, PMID 17081983, PMID 19413330, PMID 14656967, PMID 1700760, PMID 2538825, PMID 11274138, PMID 12853476, PMID 15963462, PMID 17233114, PMID 16537599, PMID 17289661, PMID 18620420, PMID 10216320, PMID 20068231, PMID 23186163, PMID 21269460, PMID 24275569, PMID 25944712, PMID 24318877, PMID 24129315, PMID 22905912, PMID 17182002, PMID 20053985, PMID 23973223, PMID 23921388, PMID 24270810, PMID 26865365, PMID 27708256, PMID 24613385, PMID 23349634, PMID 15383005, PMID 21081504, PMID 22528486, PMID 24012426, PMID 24790089, PMID 27133716, PMID 27137183, PMID 20179333, PMID 20072699, PMID 20223214, PMID 21608060

Protein: Heat shock 70 kDa protein 1B (gene HSPA1B, UniProt P0DMV9, HMDBP14546); also called Heat shock 70 kDa protein 2, HSP70-2, HSP70.2